Curated chemical-gene interactions, Comparative Toxicogenomics Database
Organism: Homo sapiens

The compound results in increased expression of mRNA:
- CYP1A1, CYP1B1 (PMID 27269377)

The compound results in increased expression of protein:
- CYP1A1 (PMID 32986415)

The compound results in decreased expression of protein:
- ESR1 (PMID 32986415)

Interactions in context:
- the compound inhibits the reaction [DNMT1 protein binds to CYP1A1 promoter] (PMID 32986415)
- the compound inhibits the reaction [Estradiol promotes the reaction [DNMT1 protein binds to CYP1A1 promoter]] (PMID 32986415)
- the compound inhibits the reaction [Estradiol results in decreased expression of CYP1A1 mRNA] (PMID 32986415)
- 2-methyl-2H-pyrazole-3-carboxylic acid (2-methyl-4-o-tolylazophenyl)amide inhibits the reaction [the compound results in decreased expression of ESR1 protein] (PMID 32986415)
- the compound promotes the reaction [Estradiol results in decreased expression of ESR1 protein] (PMID 32986415)
- benzyloxycarbonylleucyl-leucyl-leucine aldehyde inhibits the reaction [the compound results in decreased expression of ESR1 protein] (PMID 32986415)

Effects on cell and tissue processes:
- [the compound co-treated with Estradiol] affects estrogen metabolic process, in MCF-7 Cells (PMID 32986415)
- [[the compound co-treated with Estradiol] affects estrogen metabolic process] which results in increased abundance of 2-methoxyestrone, in MCF-7 Cells (PMID 32986415)

Compound: 6-prenylnaringenin (MeSH C521871)
